Skeletal-type VGCC-RYR signaling
KEGG network element N01638, Homo sapiens
Type: Reference

Definition
CAV1.1 -> (RYR1+TRDN+JCN+CASQ) -> Ca2+(cyto)

Steps
Step 1: CAV1.1 (CACNA1S+(CACNA2D1, CACNA2D2, CACNA2D3, CACNA2D4)+(CACNB1, CACNB2, CACNB3, CACNB4)+(CACNG1, CACNG2, CACNG3, CACNG4, CACNG5, CACNG6, CACNG7)) activates (RYR1+TRDN+JCN+CASQ) (RYR1+TRDN+ASPH+(CASQ1, CASQ2)).
Step 2: (RYR1+TRDN+JCN+CASQ) leads to Ca2+(cyto) (Calcium cation).

Metabolites
- Calcium cation (C00076)

Genes
- CACNA1S; calcium voltage-gated channel subunit alpha1 S (GeneID 779)
- CACNA2D1; calcium voltage-gated channel auxiliary subunit alpha2delta 1 (GeneID 781)
- CACNA2D2; calcium voltage-gated channel auxiliary subunit alpha2delta 2 (GeneID 9254)
- CACNA2D3; calcium voltage-gated channel auxiliary subunit alpha2delta 3 (GeneID 55799)
- CACNA2D4; calcium voltage-gated channel auxiliary subunit alpha2delta 4 (GeneID 93589)
- CACNB1; calcium voltage-gated channel auxiliary subunit beta 1 (GeneID 782)
- CACNB2; calcium voltage-gated channel auxiliary subunit beta 2 (GeneID 783)
- CACNB3; calcium voltage-gated channel auxiliary subunit beta 3 (GeneID 784)
- CACNB4; calcium voltage-gated channel auxiliary subunit beta 4 (GeneID 785)
- CACNG1; calcium voltage-gated channel auxiliary subunit gamma 1 (GeneID 786)
- CACNG2; calcium voltage-gated channel auxiliary subunit gamma 2 (GeneID 10369)
- CACNG3; calcium voltage-gated channel auxiliary subunit gamma 3 (GeneID 10368)
- CACNG4; calcium voltage-gated channel auxiliary subunit gamma 4 (GeneID 27092)
- CACNG5; calcium voltage-gated channel auxiliary subunit gamma 5 (GeneID 27091)
- CACNG6; calcium voltage-gated channel auxiliary subunit gamma 6 (GeneID 59285)
- CACNG7; calcium voltage-gated channel auxiliary subunit gamma 7 (GeneID 59284)
- RYR1; ryanodine receptor 1 (GeneID 6261)
- TRDN; triadin (GeneID 10345)
- ASPH; aspartate beta-hydroxylase (GeneID 444)
- CASQ1; calsequestrin 1 (GeneID 844)
- CASQ2; calsequestrin 2 (GeneID 845)

Network maps
- Calcium signaling (nt06528)

Pathways
- Calcium signaling pathway (hsa04020)

References
- Avila G et al. Ca(2+) Channels Mediate Bidirectional Signaling between Sarcolemma and Sarcoplasmic Reticulum in Muscle Cells. Cells 9:cells9010055 (2019) doi:10.3390/cells9010055
- Berridge MJ. Calcium signalling remodelling and disease. Biochem Soc Trans 40:297-309 (2012) doi:10.1042/BST20110766
- Gehlert S et al. Ca2+-dependent regulations and signaling in skeletal muscle: from electro-mechanical coupling to adaptation. Int J Mol Sci 16:1066-95 (2015) doi:10.3390/ijms16011066
- Maggi L et al. Ion Channel Gene Mutations Causing Skeletal Muscle Disorders: Pathomechanisms and Opportunities for Therapy. Cells 10:cells10061521 (2021) doi:10.3390/cells10061521
